Cryptomeridiol
KEGG compound C17676
Also called: Proximadiol

Properties
  Formula: C15H28O2
  Exact mass: 240.2089
  Mol weight: 240.38

Cross-references
  CAS: 4666-84-6
  PubChem: 96024019
  KNApSAcK: C00012765
  NIKKAJI: J13.424D
